Left side:
- 3 x malonyl-CoA [malonyl-CoA(5−)]: CHEBI:57384; formula C24H33N7O19P3S, charge -5; SMILES CC(C)(COP(=O)([O-])OP(=O)([O-])OC[C@H]1O[C@@H](n2cnc3c(N)ncnc32)[C@H](O)[C@@H]1OP(=O)([O-])[O-])[C@@H](O)C(=O)NCCC(=O)NCCSC(=O)CC(=O)[O-]
- acetyl-CoA [acetyl-CoA(4−)]: CHEBI:57288; formula C23H34N7O17P3S, charge -4; SMILES CC(=O)SCCNC(=O)CCNC(=O)[C@H](O)C(C)(C)COP(=O)([O-])OP(=O)([O-])OC[C@H]1O[C@@H](n2cnc3c(N)ncnc32)[C@H](O)[C@@H]1OP(=O)([O-])[O-]
- NADPH [NADPH(4−)]: CHEBI:57783; formula C21H26N7O17P3, charge -4; SMILES NC(=O)C1=CN([C@@H]2O[C@H](COP(=O)([O-])OP(=O)([O-])OC[C@H]3O[C@@H](n4cnc5c(N)ncnc54)[C@H](OP(=O)([O-])[O-])[C@@H]3O)[C@@H](O)[C@H]2O)C=CC1
- 2 x S-adenosyl-L-methionine [S-adenosyl-L-methionine zwitterion]: CHEBI:59789; formula C15H23N6O5S, charge 1; SMILES C[S+](CC[C@H]([NH3+])C(=O)[O-])C[C@H]1O[C@@H](n2cnc3c(N)ncnc32)[C@H](O)[C@@H]1O
- 2 x H(+) [hydron]: CHEBI:15378; formula H, charge 1; SMILES [H+]
Right side:
- desmethylnectriapyrone: CHEBI:142640; formula C10H12O3, charge 0; SMILES C/C=C(\C)c1cc(O)c(C)c(=O)o1
- NADP(+) [NADP(3−)]: CHEBI:58349; formula C21H25N7O17P3, charge -3; SMILES NC(=O)c1ccc[n+]([C@@H]2O[C@H](COP(=O)([O-])OP(=O)([O-])OC[C@H]3O[C@@H](n4cnc5c(N)ncnc54)[C@H](OP(=O)([O-])[O-])[C@@H]3O)[C@@H](O)[C@H]2O)c1
- H2O [water]: CHEBI:15377; formula H2O, charge 0; SMILES O
- 2 x S-adenosyl-L-homocysteine [S-adenosyl-L-homocysteine zwitterion]: CHEBI:57856; formula C14H20N6O5S, charge 0; SMILES Nc1ncnc2c1ncn2[C@@H]1O[C@H](CSCC[C@H]([NH3+])C(=O)[O-])[C@@H](O)[C@H]1O
- 3 x CO2 [carbon dioxide]: CHEBI:16526; formula CO2, charge 0; SMILES O=C=O
- 4 x CoA [coenzyme A(4−)]: CHEBI:57287; formula C21H32N7O16P3S, charge -4; SMILES CC(C)(COP(=O)([O-])OP(=O)([O-])OC[C@H]1O[C@@H](n2cnc3c(N)ncnc32)[C@H](O)[C@@H]1OP(=O)([O-])[O-])[C@@H](O)C(=O)NCCC(=O)NCCS
Reaction SMILES (left to right): CC(C)(COP(=O)([O-])OP(=O)([O-])OC[C@H]1O[C@@H](N2C=NC3=C2N=CN=C3N)[C@H](O)[C@@H]1OP(=O)([O-])[O-])[C@@H](O)C(=O)NCCC(=O)NCCSC(=O)CC(=O)[O-].CC(C)(COP(=O)([O-])OP(=O)([O-])OC[C@H]1O[C@@H](N2C=NC3=C2N=CN=C3N)[C@H](O)[C@@H]1OP(=O)([O-])[O-])[C@@H](O)C(=O)NCCC(=O)NCCSC(=O)CC(=O)[O-].CC(C)(COP(=O)([O-])OP(=O)([O-])OC[C@H]1O[C@@H](N2C=NC3=C2N=CN=C3N)[C@H](O)[C@@H]1OP(=O)([O-])[O-])[C@@H](O)C(=O)NCCC(=O)NCCSC(=O)CC(=O)[O-].CC(=O)SCCNC(=O)CCNC(=O)[C@H](O)C(C)(C)COP(=O)([O-])OP(=O)([O-])OC[C@H]1O[C@@H](N2C=NC3=C2N=CN=C3N)[C@H](O)[C@@H]1OP(=O)([O-])[O-].C[S+](CC[C@H]([NH3+])C(=O)[O-])C[C@H]1O[C@@H](N2C=NC3=C2N=CN=C3N)[C@H](O)[C@@H]1O.C[S+](CC[C@H]([NH3+])C(=O)[O-])C[C@H]1O[C@@H](N2C=NC3=C2N=CN=C3N)[C@H](O)[C@@H]1O.NC(=O)C1=CN([C@@H]2O[C@H](COP(=O)([O-])OP(=O)([O-])OC[C@H]3O[C@@H](N4C=NC5=C4N=CN=C5N)[C@H](OP(=O)([O-])[O-])[C@@H]3O)[C@@H](O)[C@H]2O)C=CC1.[H+].[H+]>>C/C=C(\C)C1=CC(O)=C(C)C(=O)O1.NC1=NC=NC2=C1N=CN2[C@@H]1O[C@H](CSCC[C@H]([NH3+])C(=O)[O-])[C@@H](O)[C@H]1O.NC1=NC=NC2=C1N=CN2[C@@H]1O[C@H](CSCC[C@H]([NH3+])C(=O)[O-])[C@@H](O)[C@H]1O.O=C=O.O=C=O.O=C=O.NC(=O)C1=CC=C[N+]([C@@H]2O[C@H](COP(=O)([O-])OP(=O)([O-])OC[C@H]3O[C@@H](N4C=NC5=C4N=CN=C5N)[C@H](OP(=O)([O-])[O-])[C@@H]3O)[C@@H](O)[C@H]2O)=C1.CC(C)(COP(=O)([O-])OP(=O)([O-])OC[C@H]1O[C@@H](N2C=NC3=C2N=CN=C3N)[C@H](O)[C@@H]1OP(=O)([O-])[O-])[C@@H](O)C(=O)NCCC(=O)NCCS.CC(C)(COP(=O)([O-])OP(=O)([O-])OC[C@H]1O[C@@H](N2C=NC3=C2N=CN=C3N)[C@H](O)[C@@H]1OP(=O)([O-])[O-])[C@@H](O)C(=O)NCCC(=O)NCCS.CC(C)(COP(=O)([O-])OP(=O)([O-])OC[C@H]1O[C@@H](N2C=NC3=C2N=CN=C3N)[C@H](O)[C@@H]1OP(=O)([O-])[O-])[C@@H](O)C(=O)NCCC(=O)NCCS.CC(C)(COP(=O)([O-])OP(=O)([O-])OC[C@H]1O[C@@H](N2C=NC3=C2N=CN=C3N)[C@H](O)[C@@H]1OP(=O)([O-])[O-])[C@@H](O)C(=O)NCCC(=O)NCCS.[H]O[H]
Status: approved, chemically balanced.

Enzymes curated in Swiss-Prot (1 proteins, 1 organisms):
- Pyricularia oryzae (strain 70-15 / ATCC MYA-4617 / FGSC 8958) (Rice blast fungus) (Magnaporthe oryzae): NEC1, Highly reducing polyketide synthase NEC1 (G4NEB1; physiological direction left-to-right; experimental; PMID:30443971)

Literature: PMID:30443971

These participants make up RHEA:58788: 3 malonyl-CoA + acetyl-CoA + 2 S-adenosyl-L-methionine + NADPH + 2 H(+) = desmethylnectriapyrone + 2 S-adenosyl-L-homocysteine + 3 CO2 + NADP(+) + 4 CoA + H2O
